ARHGEF2 (Homo sapiens): relations recorded in Comparative Toxicogenomics Database
This database curates links between chemicals and genes. Its gene-to-gene pairs are inferred by rule, often only because both genes are linked to the same chemical, so the cited papers may not show a direct effect.

ARHGEF2 changes the state of MAPK1 [PMID 22226621]; MAPK14 [PMID 22226621]; MAPK3 [PMID 22226621]; RELA [PMID 22226621].
ARHGEF2 controls expression of ICAM1 [PMID 22226621].
ARHGEF2 has its expression controlled by INS [PMID 28628672]; NOG [PMID 27188386]; PPARG [PMID 16197558]; TLR4 [PMID 22226621].
ARHGEF2 is affected by 17beta-estradiol [PMID 20823114]; 2,2',4,4'-Tetrabromodiphenyl ether [PMID 31675489]; 2-palmitoylglycerol [PMID 37199045]; 3-isobutyl-1-methyl-7H-xanthine [PMID 28628672]; 4,4'-sulfonyldiphenol [PMID 28628672]; 5-aza-2'-deoxycytidine [PMID 23300844]; 5-azacytidine [PMID 20823114]; 8-Br-cAMP [PMID 22079614]; Arsenic [PMID 25304211]; Bisphenol B [PMID 34186270]; CGP 52608 [PMID 28238834]; Copper [PMID 20971185]; FR900359 [PMID 37730182]; S-(1,2-dichlorovinyl)-L-cysteine [PMID 33725128]; all-trans-retinoic acid [PMID 16054129, 33167477]; aristolochic acid A [PMID 33212167]; benzo[a]pyrene [PMID 32234424, 32717239]; bisphenol A [PMID 20678512, 29275510, 30816183, 30903817, 34186270, 34947998]; bucladesine [PMID 20823114]; cadmium dichloride [PMID 25851441]; caffeine [PMID 35688186]; carbamazepine [PMID 24752500]; chloropicrin [PMID 26352163]; ciglitazone [PMID 16197558]; cisplatin [PMID 21858171, 22023808, 23300844, 27392435].
ARHGEF2 is affected by clothianidin [PMID 31626844]; cobalt dichloride [PMID 19376846, 24386269]; coumarin [PMID 35688186]; cyclosporin A [PMID 19770486, 20106945, 25562108, 27989131]; decabromodiphenyl ether [PMID 31675489]; deguelin [PMID 33512557]; dexamethasone [PMID 28628672]; diclofenac [PMID 24752500]; dicrotophos [PMID 28302478]; dorsomorphin [PMID 27188386]; flubendazole [PMID 30075109]; gold molecular entity [PMID 34973136]; hydroquinone [PMID 31256213]; hydroquinone O-beta-D-glucopyranoside [PMID 17103032]; indometacin [PMID 28628672]; ivermectin [PMID 32959892]; lead(0) [PMID 31636367]; lipopolysaccharide [PMID 22226621]; mebendazole [PMID 30075109]; medroxyprogesterone acetate [PMID 20823114]; nickel atom [PMID 23195993]; ozone [PMID 35430440]; paracetamol [PMID 29067470]; perfluorononanoic acid [PMID 32588087]; perfluorooctanoic acid [PMID 26879310].
ARHGEF2 is affected by picoxystrobin [PMID 33512557]; piroxicam [PMID 21858171]; silicon dioxide [PMID 25895662]; simvastatin [PMID 14630613]; sodium arsenite [PMID 28595984, 29301061, 34032870]; sunitinib [PMID 31533062]; thapsigargin [PMID 22378314]; thifluzamide [PMID 33512557]; troglitazone [PMID 19140230]; tunicamycin [PMID 22378314, 29453283, 33545341]; urethane [PMID 28818685]; valproic acid [PMID 23179753, 25979313, 26272509, 27188386, 28001369]; xylitol [PMID 32275922].
ARHGEF2 is in a complex with RORA; TLR4.